# shugoshin
KEGG ortholog K11582
Symbol: SGO1

[Pathways]
Meiosis - yeast (map04113)

[Functional classification]
KEGG Orthology (KO) > Brite Hierarchies > Protein families: genetic information processing > Chromosome and associated proteins
Chromosome and associated proteins > Eukaryotic type > Centromeric chromatin formation proteins > Other centromeric chromatin formation proteins > Shugoshin

[Genes in model organisms]
Saccharomyces cerevisiae (budding yeast): SGO1

[References]
Xu Z et al. Structure and function of the PP2A-shugoshin interaction. Mol Cell 35:426-41 (2009) PMID:19716788
Indjeian VB et al. The centromeric protein Sgo1 is required to sense lack of tension on mitotic chromosomes. Science 307:130-3 (2005) PMID:15637284
